A KEGG ortholog group

## Functional classification
  KEGG Orthology (KO) > Not Included in Pathway or Brite > Poorly characterized > General function prediction only

The ortholog described above: Fe-S cluster assembly protein SufD
KEGG ortholog K09015
Symbol: sufD

## Genes in model organisms
  Arabidopsis thaliana (thale cress): ABCI7
  Escherichia coli K-12 MG1655: sufD
  Bacillus subtilis subsp. subtilis 168: sufD
  Oryza sativa japonica (Japanese rice): 4325986
  Mycobacterium tuberculosis H37Rv: Rv1462
  Synechocystis sp. PCC 6803: slr0076

## Cross-references
  COG: COG0719

## References
  Outten FW et al. The SufE protein and the SufBCD complex enhance SufS cysteine desulfurase activity as part of a sulfur transfer pathway for Fe-S cluster assembly in Escherichia coli. J Biol Chem 278:45713-9 (2003) doi:10.1074/jbc.M308004200
